Relations of Homo sapiens PDCD2L in Comparative Toxicogenomics Database, through Pathway Commons

PDCD2L is affected by 17beta-estradiol [PMID 31614463]; 2-methylcholine [PMID 21179406]; 4-phenylbutyric acid [PMID 14583596]; Arsenic [PMID 25304211]; aflatoxin B1 [PMID 27153756]; all-trans-retinoic acid [PMID 33167477]; beauvericin [PMID 29203277]; cadmium atom [PMID 24376830]; copper(II) sulfate [PMID 19549813]; cyclosporin A [PMID 25562108]; cylindrospermopsin [PMID 24921660]; ethyl methanesulfonate [PMID 23649840]; formaldehyde [PMID 23649840]; ivermectin [PMID 32959892]; methyl methanesulfonate [PMID 23649840]; nickel atom [PMID 25583101]; phenobarbital [PMID 19159669]; sunitinib [PMID 31533062]; temozolomide [PMID 31758290]; urethane [PMID 28818685]; valproic acid [PMID 23179753, 25979313].